# C1c-C5a:*-*:C6a+C8y+O1a-C6a+C8y+O5a
KEGG reaction class RC00240 (atom-type changes at the reaction centre, the different atoms and the matched atoms)

## Substrate-product pairs
- (R)-Mandelate / alpha-Oxo-benzeneacetic acid
- (S)-Mandelate / alpha-Oxo-benzeneacetic acid
- (S)-4-Hydroxymandelate / 4-Hydroxyphenylglyoxylate

## Reactions
- (R)-Mandelate + NAD+ <=> alpha-Oxo-benzeneacetic acid + NADH + H+ (R03790)
- (S)-Mandelate + NAD+ <=> alpha-Oxo-benzeneacetic acid + NADH + H+ (R03792)
- (S)-Mandelate + Acceptor <=> alpha-Oxo-benzeneacetic acid + Reduced acceptor (R03793)
- (S)-4-Hydroxymandelate + Acceptor <=> 4-Hydroxyphenylglyoxylate + Reduced acceptor (R04160)
- (S)-4-Hydroxymandelate + Oxygen <=> 4-Hydroxyphenylglyoxylate + Hydrogen peroxide (R06633)
- (S)-Mandelate + FMN <=> alpha-Oxo-benzeneacetic acid + Reduced FMN (R07664)

## Pathways
- Monobactam biosynthesis (rn00261)
- Aminobenzoate degradation (rn00627)
- Biosynthesis of vancomycin group antibiotics (rn01055)
- Metabolic pathways (rn01100)
- Biosynthesis of secondary metabolites (rn01110)
- Microbial metabolism in diverse environments (rn01120)

## Orthologs
- (S)-mandelate dehydrogenase [EC:1.1.99.31] (K15054)
- 4-hydroxymandelate oxidase [EC:1.1.3.46] (K16422)
